Hsd3b7, hydroxy-delta-5-steroid dehydrogenase, 3 beta- and steroid delta-isomerase 7 (Mus musculus)
============================================================

Lipid-related gene in the LIPID MAPS Proteome Database (LMP001329). Gene ID 101502. UniProt Q9EQC1.

Synonyms: AI195443; BB098564
Alternate names: 3 beta-hydroxysteroid dehydrogenase type 7; 3-beta-HSD VII; c(27) 3-beta-HSD; 3 beta-hydroxysteroid dehydrogenase type VII; 3-beta-hydroxy-Delta(5)-C27 steroid oxidoreductase; cholest-5-ene-3-beta,7-alpha-diol 3-beta-dehydrogenase
Map Location: 7 F3 7
EC Number: 1.1.1.-
Catalytic Activity: 3-beta-hydroxy-Delta(5)-steroid + NAD(+) = 3- oxo-Delta(5)-steroid + NADH.
Catalytic Activity: Cholest-5-ene-3-beta,7-alpha-diol + NAD(+) = 7-alpha-hydroxycholest-4-en-3-one + NADH.
Function: The 3-beta-HSD enzymatic system plays a crucial role in the biosynthesis of all classes of hormonal steroids. HSD VII is active against four 7-alpha-hydroxylated sterols. Does not metabolize several different C(19/21) steroids as substrates. Involved in bile acid synthesis.
Pathway: Lipid metabolism; steroid biosynthesis.
Similarity: Belongs to the 3-beta-HSD family. {ECO:0000305}.
Subcellular Location: Endoplasmic reticulum membrane; Multi-pass membrane protein.
Tissue Specificity: Predominantly expressed in liver. {ECO:0000269 PubMed:11067870}.
KEGG pathways: Primary bile acid biosynthesis
Reactome pathways: Synthesis of bile acids and bile salts via 24-hydroxycholesterol; Synthesis of bile acids and bile salts via 27-hydroxycholesterol; Synthesis of bile acids and bile salts via 7alpha-hydroxycholesterol
GO function: 3-beta-hydroxy-delta5-steroid dehydrogenase activity (IEA); cholest-5-ene-3-beta,7-alpha-diol 3-beta-dehydrogenase activity (IEA)
GO process: steroid biosynthetic process (IEA)
GO component: endoplasmic reticulum (IEA); integral component of membrane (IEA)
Domains: 3-beta hydroxysteroid dehydrogenase/isomerase; NAD(P)-binding domain